One-dimensional mathematical model of the atrioventricular node including atrio-nodal, nodal, and nodal-his cells (CellML model, repository Biosimulant/models)

Publication: PMID 19843444

This CellML model runs in both COR and PCEnv to reproduce the published results. The units have been checked and they balance. This version of the CellML model represents the atrio-nodal (AN) cell. The CellML model has been based on both the published paper and the original C++ code. Updated August 2025 to address issue reported in https://github.com/PMR2/models.physiomeproject.org/issues/65.
ABSTRACT: Mathematical models are a repository of knowledge as well as research and teaching tools. Although action potential models have been developed for most regions of the heart, there is no model for the atrioventricular node (AVN). We have developed action potential models for single atrio-nodal, nodal, and nodal-His cells. The models have the same action potential shapes and refractoriness as observed in experiments. Using these models, together with models for the sinoatrial node (SAN) and atrial muscle, we have developed a one-dimensional (1D) multicellular model including the SAN and AVN. The multicellular model has slow and fast pathways into the AVN and using it we have analyzed the rich behavior of the AVN. Under normal conditions, action potentials were initiated in the SAN center and then propagated through the atrium and AVN. The relationship between the AVN conduction time and the timing of a premature stimulus (conduction curve) is consistent with experimental data. After premature stimulation, atrioventricular nodal reentry could occur. After slow pathway ablation or block of the L-type Ca(2+) current, atrioventricular nodal reentry was abolished. During atrial fibrillation, the AVN limited the number of action potentials transmitted to the ventricle. In the absence of SAN pacemaking, the inferior nodal extension acted as the pacemaker. In conclusion, we have developed what we believe is the first detailed mathematical model of the AVN and it shows the typical physiological and pathophysiological characteristics of the tissue. The model can be used as a tool to analyze the complex structure and behavior of the AVN.
The original paper reference is cited below:
One-dimensional mathematical model of the atrioventricular node including atrio-nodal, nodal, and nodal-his cells, S. Inada, J.C. Hancox, H. Zhang and M.R. Boyett, 2009, Biophysical Journal, 97, 2117-2127. PubMed ID: 19843444

Component membrane
  values: V = -71.5535 millivolt, R = 8314.47 joule per kilomole kelvin, T = 310 kelvin, F = 96485.3 coulomb per mole, C = 4e-05 microF, stim_start = 0.1 second, stim_end = 99999 second, stim_period = 1 second, stim_duration = 0.001 second, stim_amplitude = -2 nanoA
  i_Stim = {stim_amplitude if time >= stim_start and time <= stim_end and time - stim_start - floor((time - stim_start) / stim_period) * stim_period <= stim_duration; otherwise 0}
  RTONF = R * T / F
  d(V)/dtime = (-(i_Na + i_CaL + i_to + i_Kr + i_f + i_st + i_K1 + i_NaCa + i_p + i_b + i_ACh + i_Stim)) / C
Component hyperpolarising_activated_current
  values: g_f = 0 microS
  i_f = y * g_f * (V - (-30))
Component hyperpolarising_activated_current_y_gate
  values: y = 0.231893
  y_inf = 1 / (1 + exp((V + 83.19 - (-7.2) * ACh^0.69 / (1.26e-05^0.69 + ACh^0.69)) / 13.56))
  tau_y = 0.25 + 2 * exp((-(V + 70)^2) / 500)
  d(y)/dtime = (y_inf - y) / tau_y
Component rapid_delayed_rectifier_potassium_current
  values: g_Kr = 0.0015 microS
  E_K = RTONF * ln(Kc / Ki)
  i_Kr = g_Kr * (0.9 * paf + 0.1 * pas) * pik * (V - E_K)
Component rapid_delayed_rectifier_potassium_current_paf_gate
  values: paf = 0.000907827
  paf_infinity = 1 / (1 + exp((V + 10.22) / (-8.5)))
  tau_paf = 1 / (17 * exp(0.0398 * V) + 0.211 * exp((-0.051) * V))
  d(paf)/dtime = (paf_infinity - paf) / tau_paf
Component rapid_delayed_rectifier_potassium_current_pas_gate
  values: pas = 0.00289901
  pas_infinity = 1 / (1 + exp((V + 10.22) / (-8.5)))
  tau_pas = 0.33581 + 0.90673 * exp((-(V + 10)^2) / 988.05)
  d(pas)/dtime = (pas_infinity - pas) / tau_pas
Component rapid_delayed_rectifier_potassium_current_pik_gate
  values: pik = 0.98789
  pik_infinity = 1 / (1 + exp((V + 4.9) / 15.14)) * (1 - 0.3 * exp((-V^2) / 500))
  alpha_pik = 92.01 * exp((-0.0183) * V)
  beta_pik = 603.6 * exp(0.00942 * V)
  tau_pik = 1 / (alpha_pik + beta_pik)
  d(pik)/dtime = (pik_infinity - pik) / tau_pik
Component time_independent_potassium_current
  values: g_K1 = 0.0125 microS
  g_K1_prime = g_K1 * (0.5 + 0.5 / (1 + exp((V + 30) / 5)))
  i_K1 = g_K1_prime * (Kc / (Kc + 0.59))^3 * (V + 81.9) / (1 + exp(1.393 * (V + 81.9 + 3.6) / RTONF))
Component background_current
  values: g_b = 0.0018 microS, E_b = -52.5 millivolt
  i_b = g_b * (V - E_b)
Component sodium_potassium_pump
  values: I_p = 0.0246 nanoA
  i_p = I_p * (Nai / (5.64 + Nai))^3 * (Kc / (0.621 + Kc))^2 * 1.6 / (1.5 + exp((-(V + 60)) / 40))
Component sodium_calcium_exchange_current
  values: kNaCa = 5.916 nanoA, Qci = 0.1369, Qn = 0.4315, Qco = 0, Kci = 0.0207 millimolar, K1ni = 395.3 millimolar, K2ni = 2.289 millimolar, K3ni = 26.44 millimolar, Kcni = 26.44 millimolar, K3no = 4.663 millimolar, K1no = 1628 millimolar, K2no = 561.4 millimolar, Kco = 3.663 millimolar
  do = 1 + Cao / Kco * (1 + exp(Qco * V / RTONF)) + Nao / K1no + Nao^2 / (K1no * K2no) + Nao^3 / (K1no * K2no * K3no)
  k32 = exp(Qn * V / (2 * RTONF))
  k23 = (Nao^2 / (K1no * K2no) + Nao^3 / (K1no * K2no * K3no)) * exp((-Qn) * V / (2 * RTONF)) / do
  k21 = Cao / Kco * exp((-Qco) * V / RTONF) / do
  k34 = Nao / (K3no + Nao)
  di = 1 + Casub / Kci * (1 + exp((-Qci) * V / RTONF) + Nai / Kcni) + Nai / K1ni + Nai^2 / (K1ni * K2ni) + Nai^3 / (K1ni * K2ni * K3ni)
  k41 = exp((-Qn) * V / (2 * RTONF))
  k14 = (Nai^2 / (K1ni * K2ni) + Nai^3 / (K1ni * K2ni * K3ni)) * exp(Qn * V / (2 * RTONF)) / di
  k12 = Casub / Kci * exp((-Qci) * V / RTONF) / di
  k43 = Nai / (K3ni + Nai)
  x1 = k41 * k34 * (k23 + k21) + k21 * k32 * (k43 + k41)
  x2 = k32 * k43 * (k14 + k12) + k41 * k12 * (k34 + k32)
  x3 = k14 * k43 * (k23 + k21) + k12 * k23 * (k43 + k41)
  x4 = k23 * k34 * (k14 + k12) + k14 * k21 * (k34 + k32)
  i_NaCa = kNaCa * (x2 * k21 - x1 * k12) / (x1 + x2 + x3 + x4)
Component fast_sodium_current
  values: g_Na = 5e-07 microlitre per second
  E_Na = RTONF * ln(Nao / Nai)
  i_Na = g_Na * m^3 * (0.635 * h1 + 0.365 * h2) * Nao * V * F / RTONF * (exp((V - E_Na) / RTONF) - 1) / (exp(V / RTONF) - 1)
Component fast_sodium_current_m_gate
  values: m = 0.0104794, delta_m = 1e-05 millivolt
  E0_m = V + 44.4
  alpha_m = {(-460) * (-12.673) / exp(E0_m / (-12.673)) if abs(E0_m) < delta_m; otherwise (-460) * E0_m / (exp(E0_m / (-12.673)) - 1)}
  beta_m = 18400 * exp(E0_m / (-12.673))
  d(m)/dtime = alpha_m * (1 - m) - beta_m * m
Component fast_sodium_current_h1_gate
  values: h1 = 0.792211
  alpha_h1 = 44.9 * exp((V + 66.9) / (-5.57))
  beta_h1 = 1491 / (1 + 323.3 * exp((V + 94.6) / (-12.9)))
  h1_inf = alpha_h1 / (alpha_h1 + beta_h1)
  tau_h1 = 0.03 / (1 + exp((V + 40) / 6)) + 0.00035
  d(h1)/dtime = (h1_inf - h1) / tau_h1
Component fast_sodium_current_h2_gate
  values: h2 = 0.788348
  alpha_h2 = 44.9 * exp((V + 66.9) / (-5.57))
  beta_h2 = 1491 / (1 + 323.3 * exp((V + 94.6) / (-12.9)))
  h2_inf = alpha_h2 / (alpha_h2 + beta_h2)
  tau_h2 = 0.12 / (1 + exp((V + 60) / 2)) + 0.00295
  d(h2)/dtime = (h2_inf - h2) / tau_h2
Component L_type_calcium_current
  values: g_CaL = 0.0185 microS, E_CaL = 62.5 millivolt
  i_CaL = g_CaL * d * (0.675 * f + 0.325 * f2) * (V - E_CaL) * (1 - i_ACh * ACh / (9e-05 + ACh) / 1)
Component L_type_calcium_current_d_gate
  values: d = 3.22867e-05, act_shift = 0 millivolt, slope_factor_act = -6.61 millivolt
  alpha_d = (-26.12) * (V + 35) / (exp((V + 35) / (-2.5)) - 1) + (-78.11) * V / (exp((-0.208) * V) - 1)
  beta_d = 10.52 * (V - 5) / (exp(0.4 * (V - 5)) - 1)
  d_inf = 1 / (1 + exp((V - (-3.2 + act_shift)) / slope_factor_act))
  tau_d = 1 / (alpha_d + beta_d)
  d(d)/dtime = (d_inf - d) / tau_d
Component L_type_calcium_current_f_gate
  values: f = 0.998822, inact_shift = -5 millivolt
  f_inf = 1 / (1 + exp((V - (-24 + inact_shift)) / 6.31))
  tau_f = 0.01 + 0.1539 * exp((-(V + 40)^2) / 185.67)
  d(f)/dtime = (f_inf - f) / tau_f
Component L_type_calcium_current_f2_gate
  values: f2 = 0.998815, inact_shift = -5 millivolt
  f2_inf = 1 / (1 + exp((V - (-24 + inact_shift)) / 6.31))
  tau_f2 = 0.06 + 0.48076 * 2.25 * exp((-(V - (-40))^2) / 138.04)
  d(f2)/dtime = (f2_inf - f2) / tau_f2
Component transient_outward_potassium_current
  values: g_to = 0.02 microS
  i_to = g_to * r * (0.45 * q_fast + 0.55 * q_slow) * (V - E_K)
  E_K = RTONF * ln(Kc / Ki)
Component transient_outward_potassium_current_r_gate
  values: r = 0.00802881
  d(r)/dtime = (r_infinity - r) / tau_r
  r_infinity = 1 / (1 + exp((V - 7.44) / (-16.4)))
  tau_r = 0.000596 + 0.003118 / (1.037 * exp(0.09 * (V + 30.61)) + 0.396 * exp((-0.12) * (V + 23.84)))
Component transient_outward_potassium_current_qfast_gate
  values: q_fast = 0.995494
  d(q_fast)/dtime = (qfast_infinity - q_fast) / tau_qfast
  qfast_infinity = 1 / (1 + exp((V + 33.8) / 6.12))
  tau_qfast = 0.01266 + 4.72716 / (1 + exp((V + 154.5) / 23.96))
Component transient_outward_potassium_current_qslow_gate
  values: q_slow = 0.547967
  d(q_slow)/dtime = (qslow_infinity - q_slow) / tau_qslow
  qslow_infinity = 1 / (1 + exp((V + 33.8) / 6.12))
  tau_qslow = 0.1 + 4 * exp((-(V + 65)^2) / 500)
Component sustained_outward_potassium_current
  values: E_st = -37.4 millivolt, g_st = 0 microS
  i_st = g_st * qa * qi * (V - E_st)
Component sustained_outward_potassium_current_qa_gate
  values: qa = 0.0758461
  d(qa)/dtime = (qa_infinity - qa) / tau_qa
  qa_infinity = 1 / (1 + exp((V - (-49.1)) / (-8.98)))
  alpha_qa = 1 / (0.15 * exp((-V) / 11) + 0.2 * exp((-V) / 700))
  beta_qa = 1 / (16 * exp(V / 8) + 15 * exp(V / 50))
  tau_qa = 0.001 / (alpha_qa + beta_qa)
Component sustained_outward_potassium_current_qi_gate
  values: qi = 0.943346
  d(qi)/dtime = (qi_infinity - qi) / tau_qi
  alpha_qi = 0.1504 / (3100 * exp(V / 13) + 700 * exp(V / 70))
  beta_qi = 0.1504 / (95 * exp((-V) / 10) + 50 * exp((-V) / 700)) + 0.000229 / (1 + exp((-V) / 5))
  qi_infinity = alpha_qi / (alpha_qi + beta_qi)
  tau_qi = 0.001 / (alpha_qi + beta_qi)
Component acetylcholine_sensitive_current
  values: g_ACh_max = 0.0198 microS, ACh = 0 millimolar, K_ACh = 0.00035 millimolar
  g_ACh = g_ACh_max * achf * achs * ACh^1.5 / (K_ACh^1.5 + ACh^1.5)
  i_ACh = g_ACh * Kc / (10 + Kc) * (V - E_K) / (1 + exp((V - E_K - 140) / (2.5 * RTONF)))
Component acetylcholine_sensitive_current_achf_gate
  values: achf = 0.760266, alpha_achf = 73.1 per second
  beta_achf = 120 / (1 + exp((-(V + 50)) / 15))
  d(achf)/dtime = alpha_achf * (1 - achf) - beta_achf * achf
Component acetylcholine_sensitive_current_achs_gate
  values: achs = 0.764665, alpha_achs = 3.7 per second
  beta_achs = 5.82 / (1 + exp((-(V + 50)) / 15))
  d(achs)/dtime = alpha_achs * (1 - achs) - beta_achs * achs
Component extracellular_sodium_concentration
  values: Nao = 140 millimolar
Component intracellular_sodium_concentration
  values: Nai = 8 millimolar
Component extracellular_calcium_concentration
  values: Cao = 2 millimolar
Component intracellular_calcium_concentration
  values: Cai = 3.1043e-05 millimolar, Casub = 2.86963e-05 millimolar, V_cell = 4.39823e-06 micrometre3, Ca_up = 0.667221 millimolar, Ca_rel = 0.557459 millimolar, P_rel = 1805.6 per second, K_up = 0.0006 millimolar, tau_tr = 0.06 second, f_TC = 0.00615578, f_TMC = 0.112201, f_TMM = 0.784309, f_CMi = 0.0128957, f_CMs = 0.0119202, f_CQ = 0.400684, f_CSL = 8.91124e-06
  i_diff = (Casub - Cai) / 4e-05
  i_up = 5 / (1 + K_up / Cai)
  i_tr = (Ca_up - Ca_rel) / tau_tr
  i_rel = P_rel * (Ca_rel - Casub) / (1 + (0.0012 / Casub)^2)
  d(Ca_up)/dtime = i_up - i_tr * V_rel / V_up
  V_up = 0.0116 * V_cell
  d(Ca_rel)/dtime = i_tr - i_rel - 10 * diff_f_CQ
  V_rel = 0.0012 * V_cell
  d(Cai)/dtime = (i_diff * V_sub - i_up * V_up) / Vi - (0.045 * diff_f_CMi + 0.031 * diff_f_TC + 0.062 * diff_f_TMC)
  d(Casub)/dtime = ((-(i_CaL - 2 * i_NaCa)) / (2 * F) + i_rel * V_rel) / V_sub - i_diff - 0.045 * diff_f_CMs - 0.031 / 1.2 * diff_f_CSL
  Vi = 0.46 * V_cell - V_sub
  V_sub = 0.01 * V_cell
  diff_f_TC = 88800 * Cai * (1 - f_TC) - 446 * f_TC
  d(f_TC)/dtime = diff_f_TC
  diff_f_TMC = 227700 * Cai * (1 - f_TMC - f_TMM) - 7.51 * f_TMC
  d(f_TMC)/dtime = diff_f_TMC
  diff_f_TMM = 2277 * 2.5 * (1 - f_TMC - f_TMM) - 751 * f_TMM
  d(f_TMM)/dtime = diff_f_TMM
  diff_f_CMi = 227700 * Cai * (1 - f_CMi) - 542 * f_CMi
  d(f_CMi)/dtime = diff_f_CMi
  diff_f_CMs = 227700 * Casub * (1 - f_CMs) - 542 * f_CMs
  d(f_CMs)/dtime = diff_f_CMs
  diff_f_CQ = 534 * Ca_rel * (1 - f_CQ) - 445 * f_CQ
  d(f_CQ)/dtime = diff_f_CQ
  diff_f_CSL = 0.001 * (115 * Casub * (1 - f_CSL) - 1000 * f_CSL)
  d(f_CSL)/dtime = diff_f_CSL
Component extracellular_potassium_concentration
  values: Kc = 5.4 millimolar
Component intracellular_potassium_concentration
  values: Ki = 140 millimolar